CACNG6 (Homo sapiens): relations recorded in HumanCyc
These relations were computed from reaction records, so a cited paper may support only one of the underlying steps.

CACNG6 catalyses a step that follows the step catalysed by SLC24A1 [PMID 1309948, 2457808, 2844759, 5961668, 6218823, 8107964 and 56 more]; SLC8A3 [PMID 1309948, 1374913, 2457808, 2844759, 5961668, 6218823 and 54 more].
CACNG6 catalyses a step that precedes the step catalysed by SLC24A1 [PMID 1309948, 2457808, 2844759, 5961668, 6218823, 8107964 and 56 more]; SLC8A3 [PMID 1309948, 1374913, 2457808, 2844759, 5961668, 6218823 and 54 more].
CACNG6 controls transport of the chemical calcium(2+) [PMID 1309948, 2457808, 2844759, 5961668, 6218823, 8107964 and 49 more].